LIMS2
Organism: Homo sapiens
Identifier: Q7Z4I7
Protein name: LIM and senescent cell antigen-like-containing domain protein 2

Regulation collected from pathway and interaction resources:
1. ILK (Scaffold protein ILK) acts on LIMS2 [Adhesome, HINT, HPRD, PhosphoPoint, SPIKE, Wang; PMID 12167643, 19963065, 32707033, 16189514]
2. HIPK3 (Homeodomain-interacting protein kinase 3) acts on LIMS2 [HPRD, PhosphoPoint, SPIKE; PMID 15231748]
3. E2F4 (Transcription factor E2F4) regulates transcription of LIMS2 [HTRIdb; PMID 17531812]

Intercellular roles and location: intracellular, intracellular intercellular related, matrix adhesion, plasma membrane